Organism: Trichormus variabilis (strain ATCC 29413 / PCC 7937) (Anabaena variabilis)

Sub-pathway: L-threonine from L-aspartate
Step 4 of 5: Homoserine kinase, gene thrB (Ava_2794), UniProt Q3M9C9, EC 2.7.1.39
  L-homoserine + ATP = O-phospho-L-homoserine + ADP + H(+) [RHEA:13985]
  Location: Cytoplasm
  Evidence for the pathway: by sequence model

Pathway: L-threonine biosynthesis (amino-acid biosynthesis) in Trichormus variabilis (strain ATCC 29413 / PCC 7937) (Anabaena variabilis).
